Operon: dinD
Organism: Escherichia coli K-12 MG1655
Source: RegulonDB 14.5
Location: 3817760-3818584, forward strand
Promoter sequences: the transcription start is the capital letter

Genes in order:
1. dinD (b3645): DNA damage-inducible protein D

Transcription units:
- dinD, from promoter dinDp, start -61 from dinD, sequence ctgctccagattttgcgatgtttttttgcccagcacactgagaacgtgagatactcacaaCtgtatataaatacagttaca; repressed by LexA. Weak evidence.
